Pathway: glycerophospholipid metabolism
Organism: Bifidobacterium longum (strain DJO10A)

Class: Membrane lipid metabolism

Member: Glycerol-3-phosphate dehydrogenase [NAD(P)+], gene gpsA (BLD_1113), UniProt B3DTU0, EC 1.1.1.94
  dihydroxyacetone phosphate + NADH + H(+) => sn-glycerol 3-phosphate + NAD(+) [RHEA:11092]
  dihydroxyacetone phosphate + NADPH + H(+) => sn-glycerol 3-phosphate + NADP(+) [RHEA:11096]
  Location: Cytoplasm
  Function: Catalyzes the reduction of the glycolytic intermediate dihydroxyacetone phosphate (DHAP) to sn-glycerol 3-phosphate (G3P), the key precursor for phospholipid synthesis.
  Evidence for the pathway: by sequence model
